Organism: Cupriavidus metallidurans (strain ATCC 43123 / DSM 2839 / NBRC 102507 / CH34) (Ralstonia metallidurans)

Sub-pathway: malonyl-CoA from acetyl-CoA
Step 1 of 1: Acetyl-coenzyme A carboxylase carboxyl transferase subunit alpha, gene accA (Rmet_1087), UniProt Q1LPF3, EC 2.1.3.15
  N(6)-carboxybiotinyl-L-lysyl-[protein] + acetyl-CoA = N(6)-biotinyl-L-lysyl-[protein] + malonyl-CoA [RHEA:54728]
  Location: Cytoplasm
  Function: Component of the acetyl coenzyme A carboxylase (ACC) complex. First, biotin carboxylase catalyzes the carboxylation of biotin on its carrier protein (BCCP) and then the CO(2) group is transferred by the carboxyltransferase to acetyl-CoA to form malonyl-CoA.
  Evidence for the pathway: by sequence model

Pathway: malonyl-CoA biosynthesis (lipid metabolism) in Cupriavidus metallidurans (strain ATCC 43123 / DSM 2839 / NBRC 102507 / CH34) (Ralstonia metallidurans).
